Habp4 (MGI:MGI:1891713)
Organism: Mus musculus
Type: Gene Ontology causal activity model

Annotated activities:
- Habp4 has hyaluronic acid binding [sequence orthology: PMID 10887182]
- Habp4 acts causally upstream of or within hyaluronan metabolic process [sequence orthology: PMID 10887182]
Other statements:
- Habp4 (located in cytoplasm) [direct assay: PMID 10887182]